microRNA: hsa-miR-365b-5p
Species: Mus musculus
Database: miRTarBase
Content: experimentally tested microRNA to target interactions; genes are those of the organism named

Weak evidence from HITS-CLIP聽, PMID 24038734 (2):
Tbc1d13, Gmps
